spl-1 (Sphingosine-1-phosphate lyase, Q9Y194), Caenorhabditis elegans

Lipid metabolism enzyme curated in SwissLipids (SLP:000000008). Curated reactions: 2.

- 15-methylhexadecasphinganine 1-phosphate => phosphoethanolamine + 13-methyltetradecanal [RHEA:34744]
- 15-methylhexadecasphing-4-enine 1-phosphate => trans-13-methyltetradec-2-enal + phosphoethanolamine [RHEA:34720]